Pathway: 2-deoxy-D-ribose 1-phosphate degradation
Organism: Shewanella sediminis (strain HAW-EB3)

Class: Carbohydrate degradation

Sub-pathway: D-glyceraldehyde 3-phosphate and acetaldehyde from 2-deoxy-alpha-D-ribose 1-phosphate
Step 1 of 2: Phosphopentomutase, gene deoB (Ssed_3376), UniProt A8FYQ7, EC 5.4.2.7
  2-deoxy-alpha-D-ribose 1-phosphate = 2-deoxy-D-ribose 5-phosphate [RHEA:27658]
  alpha-D-ribose 1-phosphate = D-ribose 5-phosphate [RHEA:18793]
  Cofactors: Mn(2+)
  Location: Cytoplasm
  Function: Isomerase that catalyzes the conversion of deoxy-ribose 1-phosphate (dRib-1-P) and ribose 1-phosphate (Rib-1-P) to deoxy-ribose 5-phosphate (dRib-5-P) and ribose 5-phosphate (Rib-5-P), respectively.
  Evidence for the pathway: by sequence model
Step 2 of 2: Deoxyribose-phosphate aldolase, gene deoC (Ssed_3378), UniProt A8FYQ9, EC 4.1.2.4
  2-deoxy-D-ribose 5-phosphate = D-glyceraldehyde 3-phosphate + acetaldehyde [RHEA:12821]
  Location: Cytoplasm
  Evidence for the pathway: by sequence model
